CYP3A4: innate immunity interactions
Curated in InnateDB. Organism: Homo sapiens.

- CYP3A4 interacts with CEBPB (physical association; CYP3A4 dna). chromatin immunoprecipitation assay, hepatocyte, liver, PMID 18555208
- CYP3A4 interacts with NLRP3 (physical association; NLRP3 dna). chromatin immunoprecipitation assay, endothelial cell, umbilical vein endothelial cell line, PMID 25202020